References for The Endoplasmic Reticulum-Mitochondrial Contact Site (ERMCS) Family (TC 9.C.24)

Obara, C.J., J. Nixon-Abell, A.S. Moore, F. Riccio, D.P. Hoffman, G. Shtengel, C.S. Xu, K. Schaefer, H.A. Pasolli, J.B. Masson, H.F. Hess, C.P. Calderon, C. Blackstone, and J. Lippincott-Schwartz. (2024). Motion of VAPB molecules reveals ER-mitochondria contact site subdomains. Nature 626: 169-176.